Short-chain fatty acid metabolism: steps and enzymes across species

Class: Lipid metabolism. Curated in 2 organisms.

Members:
- Acetate CoA-transferase subunit beta (EC 2.8.3.8), 2 proteins: an acyl-CoA + acetate = a carboxylate + acetyl-CoA; acetoacetate + acetyl-CoA = acetoacetyl-CoA + acetate; butanoate + acetyl-CoA = butanoyl-CoA + acetate; acetoacetate + butanoyl-CoA = acetoacetyl-CoA + butanoate
- Acetate CoA-transferase subunit alpha (EC 2.8.3.8), 2 proteins: an acyl-CoA + acetate = a carboxylate + acetyl-CoA; acetoacetate + acetyl-CoA = acetoacetyl-CoA + acetate; butanoate + acetyl-CoA = butanoyl-CoA + acetate; acetoacetate + butanoyl-CoA = acetoacetyl-CoA + butanoate
